Pathway figure: The diagram illustrates the possible mechanism of tumor cells-secreted CCN1 in regulation of pancreatic carcinogenesis through the regulation of SHh signaling
Paper: The Matricellular Protein CCN1/Cyr61 Is a Critical Regulator of Sonic Hedgehog in Pancreatic Carcinogenesis. Inamul Haque, et al. J Biol Chem. 2012 Nov 9;287(46):38569-38579. PMC3493902, F8
Text mining of the figure suggests these Homo sapiens genes: CCNI, SHH, SMO, GLI1
Text mining of the figure suggests these Mus musculus genes: Ccni, Shh, Smo, Gli1

Caption: The diagram illustrates the possible mechanism of tumor cells-secreted CCN1 in regulation of pancreatic carcinogenesis through the regulation of SHh signaling. The studies postulated that CCN1-mediated induction of SHh is regulated via integrin-αvβ3-Notch-1-signaling pathway. CCN1 recruits active Notch-1 for the regulation of SHh by stabilizing the active Notch-1 receptor through blocking the proteasomal degradation process. The studies also speculate that Jagged1, one of the ligands of Notch-1, may participate in CCN1-induced activation of Notch-1 as Jagged1 is regulated by CCN1 in pancreatic cancer cells (supplemental Fig. S2). ICD: notch-1 intracellular domain, and TC: transcriptional complex.
